beta-site APP-cleaving enzyme 1 (memapsin 2)
KEGG ortholog K04521
Symbol: BACE1
EC: 3.4.23.46

Pathways
* Alzheimer disease (map05010)

Functional classification
* KEGG Orthology (KO) > Brite Hierarchies > Protein families: metabolism > Peptidases and inhibitors
* Enzymes > 3. Hydrolases > 3.4  Acting on peptide bonds (peptidases) > 3.4.23  Aspartic endopeptidases > 3.4.23.46  memapsin 2
* Peptidases and inhibitors > Aspartic peptidases > Family A1: pepsin family

Genes in model organisms
* Homo sapiens (human): BACE1
* Mus musculus (house mouse): Bace1
* Rattus norvegicus (rat): Bace1
* Danio rerio (zebrafish): bace1

References
* Lin X et al. Human aspartic protease memapsin 2 cleaves the beta-secretase site of beta-amyloid precursor protein. Proc Natl Acad Sci U S A 97:1456-60 (2000) PMID:10677483
